RBM5
Organism: Homo sapiens

Complexes listed under this subunit:
RBM5 x2 [PDB; PDB:7pcv, PDB:7pdv]